manganese protoporphyrin
Ovis aries, Comparative Toxicogenomics Database, MeSH C038654

Manganese protoporphyrin results in decreased activity of protein:
- PTGS1 (PMID 12538810)
